Organism: Aspergillus fumigatus (strain ATCC MYA-4609 / CBS 101355 / FGSC A1100 / Af293) (Neosartorya fumigata)

Member: tRNA (guanine-N(7)-)-methyltransferase, gene trm8, UniProt Q4WQB9, EC 2.1.1.33
  guanosine(46) in tRNA + S-adenosyl-L-methionine = N(7)-methylguanosine(46) in tRNA + S-adenosyl-L-homocysteine [RHEA:42708]
  Location: Nucleus
  Function: Catalyzes the formation of N(7)-methylguanine at position 46 (m7G46) in tRNA.
  Evidence for the pathway: by sequence model
Member: tRNA (guanine-N(7)-)-methyltransferase non-catalytic subunit trm82, gene trm82, UniProt Q4WJR4
  Location: Nucleus
  Function: Required for the formation of N(7)-methylguanine at position 46 (m7G46) in tRNA. In the complex, it is required to stabilize and induce conformational changes of the catalytic subunit.
  Evidence for the pathway: by sequence model

Pathway: N(7)-methylguanine-tRNA biosynthesis (trna modification) in Aspergillus fumigatus (strain ATCC MYA-4609 / CBS 101355 / FGSC A1100 / Af293) (Neosartorya fumigata).
